upp-uraA
Escherichia coli K-12 MG1655, RegulonDB 14.5

Location: 2618871-2620872, reverse strand
Promoter sequences: the transcription start is the capital letter

Genes in order:
1. upp (b2498): uracil phosphoribosyltransferase
2. uraA (b2497): uracil:H+ symporter UraA

Transcription units:
- upp, uraA, from promoter uppp (sigma70), start -37 from upp, sequence ttttgactaaagtcaacgaaaagaatattgccgccttgaagaaaggaggtataatccgtcGattttttttgtggctgcccc; activated by FNR. Strong evidence, PMID 7721693, 9352914, 22152010.
